# 155 kDa platelet multimerin complex
Organism: Homo sapiens
Complex Portal accession: CPX-461
Also called: EMILIN-4 complex; 155 kDa platelet multimerin complex; p155 platelet multimerin complex; p-155 platelet multimerin complex; Elastic microfibrillar interface 4 complex; Multimerin complex
Assembly: Homotrimer

Glycoprotein complex of the C1q/TNF superfamily involved in cell adhesion of vascular endothelial cells and platelets via binding to integrins alphaIIb-beta3 (CPX-1799) and alphav-beta3 (CPX-1795). Binding to Factor V (P12259) and Factor Va (activated Factor V) inhibits thrombin generation. Sequestered in platelet alpha granules prior to secretion into the extracellular matrix (ECM).

Properties: The basic functional unit is a homotrimer but these will combine and form supramolecular Multimerin structures. The gC1q domain is crucial for the trimerisation and multimerisation. Multimerin can be spliced into two other variants, Multimerin-1 (Q13201-PRO_0000007821, complex CPX-445) and Platelet glycoprotein Ia* (Q13201-PRO_0000367047, complex CPX-460).

Gene Ontology: Multimerin complex (GO:1990972); positive regulation of platelet aggregation (GO:1901731); negative regulation of wound healing (GO:0061045); platelet alpha granule (GO:0031091); integrin binding involved in cell-matrix adhesion (GO:0098640); cell adhesion mediated by integrin (GO:0033627); extracellular matrix structural constituent (GO:0005201); extracellular matrix (GO:0031012)

Components:
1. MMRN1 processed chain (Multimerin-1, UniProt Q13201-PRO_0000367048), 3 copies

Disease: Gray platelet syndrome (GPS) [MONDO:0007686]: a rare inherited bleeding disorder characterized by macrothrombocytopenia, myelofibrosis, splenomegaly and typical gray appearance of platelets on Wright stained peripheral blood smear. Onset of clinical symptoms is generally in the neonatal period or in early childhood while age of diagnosis is variable. Presenting features include low platelet counts, easy bruising (petechiae), prolonged bleeding and epistaxis. Patients often have myelofibrosis and splenomegaly. Bleeding tendency is usually mild to moderate in GPS patients with mild thrombocytopenia. However, thrombocytopenia and myelofibrosis in GPS are progressive in nature; GPS may result in fatal hemorrhage especially in adulthood when platelet counts are further decreased. Female patients may develop menorrhagia.
Evidence: biological system reconstruction evidence based on paralogy evidence used in manual assertion (ECO:0005546)
References: PMID 16363244, PMID 19132231, PMID 22566882, PMID 9454761, PMID 7642592, PMID 19175495